Organism: Homo sapiens
EC: 2.7.7.12
General function: Involved in UDP-glucose:hexose-1-phosphate uridylyltransferase activity
Domains: GalP_UDP_tr_C (PF02744), GalP_UDP_transf (PF01087)

Reactions
reaction R00955 (experimental data)

Pathways
Amino sugar and nucleotide sugar metabolism (map00520); Congenital disorder of glycosylation CDG-IId (SMP00579); Galactose Metabolism (SMP00043); Galactose metabolism (map00052); Galactosemia (SMP00182); Galactosemia II (GALK) (SMP00495); Galactosemia III (SMP00496); GLUT-1 deficiency syndrome (SMP00580); Lactose Synthesis (SMP00444); Nucleotide Sugars Metabolism (SMP00010)

Associated metabolites
Galactose 1-phosphate; Uridine diphosphategalactose; Uridine diphosphate glucose; Glucose 1-phosphate; Fe2+

Gene Ontology
Biological process: small molecule metabolic process; UDP-glucose catabolic process; galactose catabolic process
Cellular component: cytosol; Golgi apparatus
Function: cation binding; udp-glucose:hexose-1-phosphate uridylyltransferase activity; uridylyltransferase activity; transition metal ion binding; zinc ion binding; transferase activity; transferase activity, transferring phosphorus-containing groups; catalytic activity; binding; metal ion binding; nucleotidyltransferase activity; ion binding
Molecular function: UDP-glucose:hexose-1-phosphate uridylyltransferase activity; zinc ion binding; metal ion binding
Process: metabolic process; small molecule metabolic process; alcohol metabolic process; monosaccharide metabolic process; hexose metabolic process; galactose metabolic process

References
PMID 15489334, PMID 15164053, PMID 2840550, PMID 2233247, PMID 1427861, PMID 1301925, PMID 10408771, PMID 1897530, PMID 2011574, PMID 1610789, PMID 1373122, PMID 8499924, PMID 8112740, PMID 7887416, PMID 7887417, PMID 8598637, PMID 7550229, PMID 8741038, PMID 8956044, PMID 8869397, PMID 9222760, PMID 10220154, PMID 15841485

Protein: Galactose-1-phosphate uridylyltransferase (gene GALT, UniProt P07902, HMDBP01092, locus 9p13); also called Gal-1-P uridylyltransferase, UDP-glucose--hexose-1-phosphate uridylyltransferase